Baclofen
Meriones unguiculatus, Comparative Toxicogenomics Database, MeSH D001418

Baclofen results in increased expression of protein:
- GABRB1, GABRB2 (PMID 15236866)
